Organism: Homo sapiens

Regulation collected from pathway and interaction resources:
- CDK5 (Cyclin-dependent kinase 5) activates [this gene product] [PhosphoSite, SIGNOR, iPTMnet; PMID 24360565, 25572400, 19587281]
- HSPA5 (Endoplasmic reticulum chaperone BiP) activates [this gene product] [BioGRID, HPRD, KEGG, SPIKE, Wang; PMID 10970892, 15146195, 16713569]
- APLP1 (Amyloid beta precursor like protein 1) acts on [this gene product] [HPRD, SPIKE; PMID 15146195, 16713569]
- HSPD1 (60 kDa heat shock protein, mitochondrial) activates [this gene product] [HPRD, SPIKE; PMID 8676499, 16713569]
- ADRB2 (Beta-2 adrenergic receptor) acts on [this gene product] [Cellinker; PMID 28298427]
- BCL2 (Apoptosis regulator Bcl-2) activates [this gene product] [SPIKE, Wang; PMID 16713569]
- CCR1 (C-C chemokine receptor type 1) acts on [this gene product] [Cellinker; PMID 28298427]
- CSNK2A1 (Casein kinase II subunit alpha) acts on [this gene product] [HPRD, PhosphoPoint; PMID 11062072]
- CSNK2A2 (Casein kinase II subunit alpha') acts on [this gene product] [HPRD, PhosphoPoint; PMID 11062072]
- F2RL1 (Proteinase-activated receptor 2) acts on [this gene product] [Cellinker; PMID 25402006]
- FZD7 (Frizzled-7) acts on [this gene product] [Cellinker; PMID 25402006]
- PTAFR (Platelet-activating factor receptor) acts on [this gene product] [Cellinker; PMID 28298427]
- SP1 (Transcription factor Sp1) activates [this gene product] [SPIKE; PMID 19064990]
- Signalling regulators without a cited paper, each activates [this gene product]: DNAJB6, GFAP, LAMA1, LAMA2, LAMA3, LAMA4, LAMA5, LAMB1, LAMB3, LAMC2, LAMC3, PTK2, RSKR, TYRO3 [Wang]; LAMB2 [KEGG, Wang]; LAMC1 [KEGG, SPIKE, Wang]; RPSA [SPIKE, Wang]
- Signalling regulators without a cited paper, each acts on [this gene product]: NFE2L2 [SPIKE]
- SP1 (Transcription factor Sp1) induces transcription of [this gene product] [ExTRI, TRRUST, DoRothEA confidence D; PMID 18505676, 18990686, 19064990, 20158453, 23131565, 8619825]
- TP53 (Cellular tumor antigen p53) induces transcription of [this gene product] [ExTRI, NTNU.Curated; PMID 19064990, 24339999]
- FOXO3 (Forkhead box protein O3) represses transcription of [this gene product] [ExTRI, NTNU.Curated; PMID 23967259]
- HIF1A (Hypoxia-inducible factor 1-alpha) induces transcription of [this gene product] [ExTRI, NTNU.Curated; PMID 23131565]
- MTF1 (Metal regulatory transcription factor 1) induces transcription of [this gene product] [TRRUST, DoRothEA confidence D; PMID 18990686]
- NFE2L2 (Nuclear factor erythroid 2-related factor 2) induces transcription of [this gene product] [ExTRI, NTNU.Curated; PMID 18769717]
- XBP1 (X-box-binding protein 1) induces transcription of [this gene product] [JASPAR, TRRUST, DoRothEA confidence C; PMID 23737521]
- Transcription factors without a cited paper, each regulates transcription of [this gene product]: JUN [HOCOMOCO, RegNetwork, TRED, DoRothEA confidence C]
- Phosphorylation at Ser43 by CDK5 [PhosphoSite]
- Binding partners, no direction known: ADAM23 [HPRD, InnateDB, SPIKE; PMID 15146195, 19477226, 16713569]; ADAP2 [Lit-BM-17, SPIKE; PMID 18482256]; AGO1 [HINT, IntAct, Lit-BM-17, SPIKE; PMID 18482256, 22484317]; AIFM3 [Lit-BM-17, SPIKE; PMID 18482256]; APBB1 [HPRD, SPIKE; PMID 15146195, 16713569]; APLP2 [HPRD, SPIKE; PMID 15146195, 16713569]; APOE [HPRD, SPIKE; PMID 15146195, 16713569]; APP [HINT, IntAct, Lit-BM-17, SPIKE; PMID 16286452, 24028865, 23907583, 32814053, 23236467, 17145710]; BAG6 [HPRD, SPIKE; PMID 16169070, 16713569]; CIRBP [Lit-BM-17, SPIKE; PMID 18482256]; CLSTN1 [HPRD, SPIKE; PMID 15146195, 16713569]; CLU [HPRD, Lit-BM-17, SPIKE; PMID 15146195, 18786636, 16713569]; CNTN1 [HPRD, SPIKE; PMID 15146195, 16713569]; CWC15 [Lit-BM-17, SPIKE; PMID 18482256]; DNM1 [HPRD, SPIKE; PMID 15146195, 16713569]; DPP6 [HPRD, SPIKE; PMID 15146195, 16713569]; ERI3 [HPRD, SPIKE; PMID 11571277, 16713569]; FGF13 [Lit-BM-17, SPIKE; PMID 18482256]; FHL1 [HINT, Lit-BM-17, SPIKE; PMID 18482256, 28671123]; GRB2 [Adhesome, HPRD, SPIKE; PMID 11571277, 15301538, 16713569]; HOXA1 [Lit-BM-17, SPIKE; PMID 18482256]; IER3 [Lit-BM-17, SPIKE; PMID 18482256]; L1CAM [HPRD, SPIKE; PMID 15146195, 16713569]; LSAMP [HPRD, SPIKE; PMID 15146195, 16713569]; MAG [HPRD, SPIKE; PMID 15146195, 16713569]; MARK4 [Lit-BM-17, SPIKE; PMID 18482256]; MOG [HPRD, SPIKE; PMID 15146195, 16713569]; MPG [Lit-BM-17, SPIKE; PMID 18482256]; MTG1 [Lit-BM-17, SPIKE; PMID 18482256]; NCAM2 [HPRD, SPIKE; PMID 15146195, 16713569]
- Binding partners, no direction known: NECTIN1 [HPRD, SPIKE; PMID 15146195, 16713569]; NHP2 [Lit-BM-17, SPIKE; PMID 18482256]; P4HB [HPRD, SPIKE; PMID 15146195, 16713569]; PDE4DIP [Lit-BM-17, SPIKE; PMID 18482256]; PLG [HPRD, SPIKE; PMID 11100730, 16713569]; PPP1R14A [Lit-BM-17, SPIKE; PMID 18482256]; [this gene product] [DIP, HINT, IntAct, Lit-BM-17; PMID 18025469, 18436646, 19204296, 19278656, 16286452, 19927125, 20685658, 21920025, 23808589, 32284600, 32514176, 34516876, 35819518, 36097290]; [this gene product] [DIP, HINT, IntAct, KEGG, Lit-BM-17, SPIKE; PMID 18025469, 18436646, 19204296, 19278656, 16286452, 19927125, 20685658, 21920025, 23808589, 32284600, 32514176, 34516876, 35819518, 36097290]; PSMA3 [HPRD, SPIKE; PMID 16713569]; PTRH1 [Lit-BM-17, SPIKE; PMID 18482256]; PYM1 [Lit-BM-17, SPIKE; PMID 18482256]; RBM22 [Lit-BM-17, SPIKE; PMID 18482256]; RNPC3 [Lit-BM-17, SPIKE; PMID 18482256]; SPARCL1 [HPRD, SPIKE; PMID 15146195, 16713569]; TBPL1 [Lit-BM-17, SPIKE; PMID 18482256]; TSC22D4 [HPRD, Lit-BM-17, SPIKE; PMID 16713569]; UTP4 [Lit-BM-17, SPIKE; PMID 18482256]; ZKSCAN8 [Lit-BM-17, SPIKE; PMID 18482256]

Intercellular roles and location: adhesion, cell adhesion, cell surface, cell surface ligand, extracellular, intracellular, ligand, peripheral, plasma membrane, plasma membrane peripheral, plasma membrane transmembrane, receptor, transmembrane

Target: PRNP
Identifier: P04156
Protein name: Major prion protein